SPHKAP, SPHK1 interactor, AKAP domain containing (Homo sapiens)

Lipid-related gene in the LIPID MAPS Proteome Database (LMP006671). Gene ID 80309. UniProt Q2M3C7.

Synonyms: SKIP
Alternate names: A-kinase anchor protein SPHKAP; sphingosine kinase type 1-interacting protein; SPHK1-interactor and AKAP domain-containing protein; SPHK1 (sphingosine kinase type 1) interacting protein
Map Location: 2q36
GO function: protein kinase A binding (IDA)
GO component: Z disc (IEA); extracellular vesicular exosome (IDA); mitochondrion (IEA)
Domains: A-kinase anchor 110kDa, C-terminal; SPHK1-interactor/A-kinase anchor 110kDa